MNXR162498: reaction in the MetaNetX namespace

Reaction: CO2 (MNXM13) + 3 24,25-dihydrolanosterol (MNXM4307) = 4 methylene group (MNXM61861) + 3 4,4-dimethyl-8,14-cholestadien-3beta-ol (MNXM731211) + 2 H2O (WATER)
Mass and charge balanced.
Compounds:
- CO2 (MNXM13; chebi:16526), CO2, charge 0, SMILES O=C=O
- 24,25-dihydrolanosterol (MNXM4307; chebi:28113), C30H52O, charge 0, SMILES CC(C)CCC[C@@H](C)[C@H]1CC[C@@]2(C)C3=C(CC[C@]12C)[C@@]1(C)CC[C@H](O)C(C)(C)[C@@H]1CC3
- methylene group (MNXM61861; chebi:50728), CH2*2, charge 0, SMILES [*]C[*]
- 4,4-dimethyl-8,14-cholestadien-3beta-ol (MNXM731211; chebi:78904), C29H48O, charge 0, SMILES CC(C)CCC[C@@H](C)[C@H]1CC=C2C3=C(CC[C@@]21C)[C@@]1(C)CC[C@H](O)C(C)(C)[C@@H]1CC3
- H2O (WATER; mnx:WATER), H2O, charge 0, SMILES [H]O[H]

The same reaction in each source database:
- BiGG RE3180C: 2 H2O H2O + 3 4,4-dimethylcholesta-8(9),14-dien-3beta-ol + 4 One Carbon Unit = CO2 CO2 + 3 24,25-Dihydrolanosterol
